UBAP2L
Type: protein
Organism: Homo sapiens
Identifier: Q14157
Protein name: Ubiquitin-associated protein 2-like

Curated causal relations that act on it:
MAPK1 (Mitogen-activated protein kinase 1) acts, with unknown effect, on UBAP2L by phosphorylation at Thr844 (IPFPTPTtPLTGRDG).
  Evidence (PMID 22028470; Mus musculus): We have optimized a chemical genetic system using analog-sensitive ERK2, a form of ERK2 engineered to use an analog of adenosine 5'-triphosphate (ATP), to tag and isolate ERK2 substrates in vitro. This approach identified 80 proteins phosphorylated by ERK2, 13 of which are known ERK2 substrates. With this improved methodology, we detected 98 sites directly phosphorylated by ERK2 on 80 proteins from NIH 3T3-L1 fibroblasts. Thirteen of these proteins are known substrates and the rest represent previously unknown kinase/substrate interactions. (table1)